Organism: Actinobacillus succinogenes (strain ATCC 55618 / DSM 22257 / CCUG 43843 / 130Z)

Sub-pathway: S-adenosyl-L-methionine from L-methionine
Step 1 of 1: S-adenosylmethionine synthase, gene metK (Asuc_0835), UniProt A6VMK8, EC 2.5.1.6
  L-methionine + ATP + H2O = S-adenosyl-L-methionine + phosphate + diphosphate [RHEA:21080]
  Cofactors: Mg(2+), K(+)
  Location: Cytoplasm
  Function: Catalyzes the formation of S-adenosylmethionine (AdoMet) from methionine and ATP. The overall synthetic reaction is composed of two sequential steps, AdoMet formation and the subsequent tripolyphosphate hydrolysis which occurs prior to release of AdoMet from the enzyme.
  Evidence for the pathway: by sequence model

Pathway: S-adenosyl-L-methionine biosynthesis (amino-acid biosynthesis) in Actinobacillus succinogenes (strain ATCC 55618 / DSM 22257 / CCUG 43843 / 130Z).
